Relations of Homo sapiens LYPD1 in Comparative Toxicogenomics Database, through Pathway Commons
Gene-to-gene relations here were derived automatically, often by joining two papers through a shared chemical. They need not mean that one gene acts on the other.

LYPD1 has its expression controlled by NOG [PMID 27188386].
LYPD1 is affected by 17alpha-ethynylestradiol [PMID 20170705]; 17beta-estradiol [PMID 17404688]; 5-aza-2'-deoxycytidine [PMID 23300844]; 8-Br-cAMP [PMID 20147733]; Archazolid B [PMID 25218289]; CGP 52608 [PMID 28238834]; N(alpha)-methyl-L-tryptophan [PMID 31054353]; N-methyl-4-phenylpyridinium [PMID 24810058]; O-methyleugenol [PMID 32234424]; Resveratrol [PMID 23557933]; S-(1,2-dichlorovinyl)-L-cysteine [PMID 33725128]; acrylamide [PMID 32763439]; aflatoxin B1 [PMID 27153756]; aldehyde [PMID 25014914]; all-trans-retinoic acid [PMID 23724009, 23830798]; benzo[a]pyrene [PMID 27901495, 32234424]; bis(2-ethylhexyl) phthalate [PMID 31163220]; bisphenol A [PMID 20170705, 25181051, 29275510, 31601247]; butanal [PMID 26079696]; cisplatin [PMID 23300844, 27392435]; cyclosporin A [PMID 27989131]; dorsomorphin [PMID 27188386]; doxorubicin [PMID 29803840, 30031762]; gold molecular entity [PMID 34973136]; malathion [PMID 37047231].
LYPD1 is affected by methylmercury chloride [PMID 28001369, 34089799]; nickel atom [PMID 25583101]; nickel sulfate [PMID 22714537]; paracetamol [PMID 29067470]; pentanal [PMID 26079696]; phenylmercury acetate [PMID 26272509, 27188386]; progesterone [PMID 17404688]; propanal [PMID 26079696]; rotenone [PMID 29955902]; silicon dioxide [PMID 23806026, 25895662]; sodium arsenite [PMID 28589171]; sunitinib [PMID 31533062]; temozolomide [PMID 31758290]; tert-butyl hydroperoxide [PMID 15336504]; trichostatin A [PMID 24935251, 26272509, 27188386]; valproic acid [PMID 23179753, 24896083, 24935251, 25979313, 26272509, 27188386 and 1 more]; vorinostat [PMID 26272509, 27188386]; zoledronic acid [PMID 24714768].
LYPD1 is in a complex with RORA.